Pathway figure: Major pathways involved in macrophage polarization in cancer
Paper: Major pathways involved in macrophage polarization in cancer. Clément Kerneur, et al. Front Immunol. 2022;13:1026954. PMC9618889, F6
Text mining of the figure suggests these Homo sapiens genes: SRC, GRB2, ANXA1, PTEN, STAT3

Caption: Simplified signaling pathway induced by GPCRs in macrophages (created using BioRender® ).
